Organism: Desulfovibrio salexigens DSM 2638
Source: RegPrecise 3
Regulator type: RNA regulatory element
Size: 10 genes in 4 operons
Method: comparative genomics reconstruction; positions are relative to the first gene's start codon

Regulated operons:
Operon nrdA
  Element: TCGTTGTGTTTTCAC... at -393 (score 38.6)
  nrdA (Desal_0826): Ribonucleotide reductase of class Ia (aerobic), alpha subunit (EC 1.17.4.1)
Operon metE-metF
  Element: TATATTGAATTTGAT... at -265 (score 58.6)
  metE (Desal_0813): 5-methyltetrahydropteroyltriglutamate--homocysteine methyltransferase (EC 2.1.1.14)
  metF (Desal_0814): 5,10-methylenetetrahydrofolate reductase (EC 1.5.1.20)
Operon cbiK-btuC-btuD-btuF-cbiL
  Element: ATATTTAGCCTTTGC... at -306 (score 76.2)
  cbiK (Desal_2307): Sirohydrochlorin cobaltochelatase CbiK (EC 4.99.1.3)
  btuC (Desal_2306): Vitamin B12 ABC transporter, permease component BtuC
  btuD (Desal_2305): Vitamin B12 ABC transporter, ATPase component BtuD
  btuF (Desal_2304): Vitamin B12 ABC transporter, B12-binding component BtuF
  cbiL (Desal_2303): Cobalt-precorrin-2 C20-methyltransferase (EC 2.1.1.130)
Operon nrdD-Desal_3513
  Element: ACTTCAGGAATCCGT... at -420 (score 40.7)
  nrdD (Desal_3514): Ribonucleotide reductase of class III (anaerobic), large subunit (EC 1.17.4.2)
  Desal_3513: Hypothetical protein

Regulon: Cobalamin regulon
Biological process: Cobalamin biosynthesis
Effector: Adenosylcobalamin
Regulator family: RF00174
Regulog: Cobalamin - Desulfovibrionales
